Curated chemical-gene interactions, Comparative Toxicogenomics Database
Organism: Rattus norvegicus

The compound results in decreased activity of protein:
- Gsr (PMID 21783644)

Interactions in context:
- [the compound co-treated with diethyl phthalate] results in decreased activity of GSR protein (PMID 21783644)

Compound: clophen A60 (MeSH C042166)
